Possible Mus musculus genes, matched automatically to the figure's text: mt-Co1, mt-Co2, oh

Caption: Metabolic pathway of AA transformation into eicosanoid products. Once a cell is activated by a proinflammatory stimulus that engages a Gαq-coupled seven-transmembrane receptor, AA can be cleaved by cytosolic PLA2 from phospholipids that compose cellular membranes (mostly nuclear, endoplasmic reticulum or Golgi membranes)[]. Free AA can subsequently be converted into different eicosanoid products by different enzymes (represented in blue), notably the COX and LO pathways. This review will mainly focus on the prostanoids - PGE2, and 15d-PGJ2 prostaglandins - and on 5-LO products, namely LTs. Only eicosanoids and pathways of interest in this paper are depicted.
Paper: Interactions between prostaglandins, leukotrienes and HIV-1: Possible implications for the central nervous system. Jonathan Bertin, et al. Retrovirology. 2012;9:4-4. PMC3268096, F1
Pathway figure: Metabolic pathway of AA transformation into eicosanoid products
